RHEA:73871: (R)-noradrenaline(out) = (R)-noradrenaline(in)

Left side:
- (R)-noradrenaline [(R)-noradrenaline(1+)] (outside): CHEBI:72587; formula C8H12NO3, charge 1; SMILES [NH3+]C[C@H](O)c1ccc(O)c(O)c1
Right side:
- (R)-noradrenaline [(R)-noradrenaline(1+)] (inside): CHEBI:72587; formula C8H12NO3, charge 1; SMILES [NH3+]C[C@H](O)c1ccc(O)c(O)c1
Reaction SMILES (left to right): [NH3+]C[C@H](O)C1=CC(O)=C(O)C=C1>>[NH3+]C[C@H](O)C1=CC(O)=C(O)C=C1
Status: approved, transport across a membrane, chemically balanced.
Cross-references: Reactome R-HSA-351604.4; Reactome R-HSA-374896.3; Reactome R-HSA-374919.4; Reactome R-HSA-727740.3; Reactome R-HSA-727768.3

Enzymes curated in Swiss-Prot (20 proteins, 7 organisms):
- Homo sapiens (Human): SLC22A2, Solute carrier family 22 member 2 (O15244; experimental; PMID:16581093, PMID:9687576); SLC22A3, Solute carrier family 22 member 3 (O75751; experimental; PMID:10196521, PMID:16581093, PMID:20858707); SLC29A4, Equilibrative nucleoside transporter 4 (Q7RTT9; experimental; PMID:15448143, PMID:20858707); SLC29A3, Equilibrative nucleoside transporter 3 (Q9BZD2; experimental; PMID:19164483)
- Mus musculus (Mouse): Slc22a1, Solute carrier family 22 member 1 (O08966; experimental; PMID:35469921); Slc22a2, Solute carrier family 22 member 2 (O70577; by similarity); Slc29a4, Equilibrative nucleoside transporter 4 (Q8R139; by similarity); Slc29a3, Equilibrative nucleoside transporter 3 (Q99P65; by similarity); Slc22a3, Solute carrier family 22 member 3 (Q9WTW5; experimental; PMID:18513366)
- Rattus norvegicus (Rat): Slc22a3, Solute carrier family 22 member 3 (O88446; experimental; PMID:16581093); Slc22a1, Solute carrier family 22 member 1 (Q63089; experimental; PMID:16581093, PMID:9776363); Slc29a3, Equilibrative nucleoside transporter 3 (Q80WK7; by similarity); Slc22a2, Solute carrier family 22 member 2 (Q9R0W2; experimental; PMID:16581093, PMID:9812985)
- Bos taurus (Bovine): SLC29A3, Equilibrative nucleoside transporter 3 (A1A4N1; by similarity); SLC22A1, Solute carrier family 22 member 1 (A7MBE0; by similarity)
- Oryctolagus cuniculus (Rabbit): SLC22A1, Solute carrier family 22 member 1 (O77504; by similarity); SLC22A2, Solute carrier family 22 member 2 (Q8MJI6; by similarity)
- Pongo abelii (Sumatran orangutan) (Pongo pygmaeus abelii): SLC22A2, Solute carrier family 22 member 2 (Q5R5H7; by similarity)
- Sus scrofa (Pig): SLC22A2, Solute carrier family 22 member 2 (O02713; by similarity); SLC22A1, Solute carrier family 22 member 1 (Q863T6; by similarity)

Literature: PMID:19164483, PMID:16581093
